One subsystem of Haecon_GEMv05, a genome-scale metabolic model of Haemonchus contortus: 1 reaction and 3 genes.

reaction | equation | compartment | EC | gene rule | PMID
hydrogen-peroxide:hydrogen-peroxide oxidoreductase | 2 H2O2 => 2 H2O + O2 | peroxisome | 1.11.1.6 | V3C99_013368 or V3C99_013370 or V3C99_013371 | 12054464, 1657986

Genes: V3C99_013368, V3C99_013370, V3C99_013371

Subsystem: Glyoxylate and dicarboxylate metabolism